Regulated operon: ycsE
Species: Bacillus subtilis 168
Database: DBTBS 4.1

Genes
Genes Synonyms Direction Genome position Function COG ID
ycsE
+ 456068..456817 COG0561R

Operon evidence: Northern blotting (0.8 kb transcript)
Reference: BSORF

Promoters

No Data

Terminator

Terminator sequence Absolute position Position from stop codon Free energy [kcal/mol] Downstream of
AAAAAGAGAGTCCTAAGATGGACTCTCTTTTTTAGTTTGGCAG
     >>>>>>>>      <<<<<<<<
456823..456844
6..27
-14.9
ycsE
